Organism: Homo sapiens
Source: CORUM
Cell line: blood plasma
Purification: anti bait coimmunoprecipitation; coimmunoprecipitation
Reference: PMID 14754908

Subunits (2):
- ABCA1 (ATP binding cassette subfamily A member 1): Phospholipid-transporting ATPase ABCA1
- APOE (apolipoprotein E): Apolipoprotein E

Complex: ABCA1-APOE complex
apoE association with lipids reduced its ability to interact with ABCA1. apoE isoforms did not affect apoE binding to ABCA1. apoE-mediated ABCA1-dependent cholesterol efflux was not affected by apoE isoforms in fibroblasts. The lipid translocase activity of ABCA1 generates apoE-containing high density-sized lipoprotein particles. Thus, ABCA1 is essential for the biogenesis of high density-sized lipoprotein containing only apoE particles in vivo.
Functions: cholesterol transport
